RHEA:37783: 1-O-hexadecyl-sn-glycero-3-phosphocholine + (9Z)-octadecenoyl-CoA = 1-O-hexadecyl-2-(9Z)-octadecenoyl-sn-glycero-3-phosphocholine + CoA

Left side:
- 1-O-hexadecyl-sn-glycero-3-phosphocholine [lysophosphatidylcholine O-16:0/0:0]: CHEBI:64496; formula C24H52NO6P, charge 0; SMILES CCCCCCCCCCCCCCCCOC[C@@H](O)COP(=O)([O-])OCC[N+](C)(C)C
- (9Z)-octadecenoyl-CoA [oleoyl-CoA(4−)]: CHEBI:57387; formula C39H64N7O17P3S, charge -4; SMILES CCCCCCCC/C=C\CCCCCCCC(=O)SCCNC(=O)CCNC(=O)[C@H](O)C(C)(C)COP(=O)([O-])OP(=O)([O-])OC[C@H]1O[C@@H](n2cnc3c(N)ncnc32)[C@H](O)[C@@H]1OP(=O)([O-])[O-]
Right side:
- 1-O-hexadecyl-2-(9Z)-octadecenoyl-sn-glycero-3-phosphocholine [1-O-hexadecyl-2-oleoyl-sn-glycero-3-phosphocholine]: CHEBI:34112; formula C42H84NO7P, charge 0; SMILES CCCCCCCC/C=C\CCCCCCCC(=O)O[C@H](COCCCCCCCCCCCCCCCC)COP(=O)([O-])OCC[N+](C)(C)C
- CoA [coenzyme A(4−)]: CHEBI:57287; formula C21H32N7O16P3S, charge -4; SMILES CC(C)(COP(=O)([O-])OP(=O)([O-])OC[C@H]1O[C@@H](n2cnc3c(N)ncnc32)[C@H](O)[C@@H]1OP(=O)([O-])[O-])[C@@H](O)C(=O)NCCC(=O)NCCS
Reaction SMILES (left to right): CCCCCCCCCCCCCCCCOC[C@@H](O)COP(=O)([O-])OCC[N+](C)(C)C.CCCCCCCC/C=C\CCCCCCCC(=O)SCCNC(=O)CCNC(=O)[C@H](O)C(C)(C)COP(=O)([O-])OP(=O)([O-])OC[C@H]1O[C@@H](N2C=NC3=C2N=CN=C3N)[C@H](O)[C@@H]1OP(=O)([O-])[O-]>>CCCCCCCC/C=C\CCCCCCCC(=O)O[C@H](COCCCCCCCCCCCCCCCC)COP(=O)([O-])OCC[N+](C)(C)C.CC(C)(COP(=O)([O-])OP(=O)([O-])OC[C@H]1O[C@@H](N2C=NC3=C2N=CN=C3N)[C@H](O)[C@@H]1OP(=O)([O-])[O-])[C@@H](O)C(=O)NCCC(=O)NCCS
Status: approved, chemically balanced.
Gene Ontology function: GO:0047191 1-alkylglycerophosphocholine O-acyltransferase activity
Specific form of: a 1-O-alkyl-sn-glycero-3-phosphocholine + an acyl-CoA = a 1-O-alkyl-2-acyl-sn-glycero-3-phosphocholine + CoA (RHEA:23992)

Enzymes curated in Swiss-Prot (2 proteins, 2 organisms):
- Homo sapiens (Human): LPCAT4, Lysophospholipid acyltransferase LPCAT4 (Q643R3; physiological direction left-to-right; experimental; PMID:18458083)
- Mus musculus (Mouse): Lpcat4, Lysophospholipid acyltransferase LPCAT4 (Q6NVG1; physiological direction left-to-right; by similarity)

Literature: PMID:18458083
